Regulator: COPS5
Type: protein
Organism: Homo sapiens
Identifier: Q92905
Protein name: COP9 signalosome complex subunit 5

Targets:
COPS5 is a component of COP9 signalosome variant 1 (complex). PMID 18850735
COPS5 is a component of COP9 signalosome variant 2 (complex). PMID 18850735
COPS5 stabilizes CD274 by deubiquitination. PMID 27866850
COPS5 down-regulates SMAD4 by ubiquitination. PMID 11818334